Protein: SRSF10 (serine and arginine rich splicing factor 10)
Species: Homo sapiens
Database: PhosphoSitePlus regulatory sites
Protein type: RNA splicing; RNA-binding
UniProt: O75494

Modified sites with a known effect (1):
- S133 phosphorylation: RRRSRSRsFDYNYRR | function: molecular association, regulation | protein binding: hnRNP K (induced); hnRNP F (induced) | PMID 27851963
